IL1A: pathway-derived functional interactions
Reactome functional interaction network. Organism: Homo sapiens.

- IL1A acts on [activation, same complex, shared input] TRAF6.
- IL1A acts on [activation] ADCY1, CHUK, GNAS, MAP3K1, MAP3K7, MAP4K4, MAPKAPK2.
- IL1A is acted on by [expression control] BATF, CEBPB, CEBPD, CTCF, EGR1, EP300, MEF2A, PAX5, RAD21, RXRA, SP1, SPI1, SRF, ZEB1.
- IL1A is functionally linked, without direction, to [same complex, shared input] IL1R2, IL1RAP, IRAK1, IRAK4, MYD88, TOLLIP.
- IL1A is functionally linked, without direction, to [shared input] IRAK2.
- IL1A is inhibited by (-) [inhibition, same complex, shared input] IL1R1.
- IL1A is inhibited by (-) [inhibition] IL1RN, IRAK3.